A lipid-related gene of Danio rerio (LIPID MAPS Proteome Database).

Catalytic Activity: 1-phosphatidyl-1D-myo-inositol 4,5- bisphosphate + H(2)O = 1D-myo-inositol 1,4,5-trisphosphate + diacylglycerol.
Similarity: Contains 1 C2 domain.
Similarity: Contains 1 PI-PLC X-box domain.
Similarity: Contains 1 PI-PLC Y-box domain.
Similarity: Contains C2 domain.
Similarity: Contains Cdomain.
Similarity: Contains PI-PLC X-box domain.
Similarity: Contains PI-PLC Y-box domain.
GO function: calcium ion binding (IEA); phosphatidylinositol phospholipase C activity (IEA); signal transducer activity (IEA)
GO process: intracellular signal transduction (IEA); lipid catabolic process (IEA); synaptic transmission (IEA)
Domains: 1-phosphatidylinositol 4,5-bisphosphate phosphodiesterase beta-3; C2 domain; EF-hand domain pair; PLC-beta, C-terminal; PLC-like phosphodiesterase, TIM beta/alpha-barrel domain; Phosphatidylinositol-4, 5-bisphosphate phosphodiesterase beta; Phosphatidylinositol-4, 5-bisphosphate phosphodiesterase beta, conserved site; Phosphoinositide phospholipase C family; Phospholipase C, phosphatidylinositol-specific , X domain; Phospholipase C, phosphatidylinositol-specific, Y domain; Phospholipase C, phosphoinositol-specific, EF-hand-like

The entry described above is plcb3, phospholipase C, beta 3 (phosphatidylinositol-specific) (Danio rerio).